# Propantheline bromide (JP18/USP/INN)
KEGG drug D00481
Also called: Pro-banthine (TN)

[Properties]
Formula: C23H30NO3. Br
Exact mass: 447.1409
Mol weight: 448.39

[Efficacy]
Antispasmodic, Muscarinic acetylcholine receptor antagonist

[Diseases]
Peptic ulcer

[Pathways of the targets]
Calcium signaling pathway (hsa04020)
cAMP signaling pathway (hsa04024)
Neuroactive ligand-receptor interaction (hsa04080)
Cholinergic synapse (hsa04725)
Gastric acid secretion (hsa04971)

[Class]
Neuropsychiatric agent
DG01491  Muscarinic cholinergic receptor antagonist
Gastrointestinal agent
DG01975  Agents for peptic ulcer

[Classification]
Anatomical Therapeutic Chemical (ATC) classification > A ALIMENTARY TRACT AND METABOLISM > A03 DRUGS FOR FUNCTIONAL GASTROINTESTINAL DISORDERS > A03A DRUGS FOR FUNCTIONAL GASTROINTESTINAL DISORDERS > A03AB Synthetic anticholinergics, quaternary ammonium compounds > A03AB05 Propantheline
Therapeutic category of drugs in Japan > 1  Agents affecting nervous system and sensory organs > 12  Agents affecting peripheral nervous system > 123  Autonomic nervous system agents > 1231  Quaternary ammoniums
Drug groups > Neuropsychiatric agent > DG01491  Muscarinic cholinergic receptor antagonist > DG00035  Propantheline
Drug groups > Gastrointestinal agent > DG01975  Agents for peptic ulcer > DG00035  Propantheline
Target-based classification of drugs > G Protein-coupled receptors > Rhodopsin family > Acetylcholine (muscarinic) > CHRM
Drugs listed in the Japanese Pharmacopoeia > Chemicals

[Comment]
Quaternary ammonium compound
Therapeutic category: 1231
ATC code: A03AB05
Chemical structure group: DG00035
Product (DG00035): D00481<JP>

[Cross-references]
CAS: 50-34-0
PubChem: 7847547
LigandBox: D00481
NIKKAJI: J231.455J
